Schematic diagram of metabolic engineering strategy used in this study
Metabolic engineering to enhance biosynthesis of both docosahexaenoic acid and odd-chain fatty acids in Schizochytrium sp. S31. Fangzhong Wang, et al. Biotechnol Biofuels. 2019;12:141. PMC6555965, F6

Schematic diagram of metabolic engineering strategy used in this study. a Wild-type strain; b S-M strain; c S-M-E strain. Black circle represents total lipid, yellow circle represents C16:0, blue circle represents OCFAs (C15:0 + C17:0), and green circle represents DHA. Black lines represent original pathway, and gray lines represent enhanced (bold) or decreased (slim) original pathways after engineering
